Reaction: H(+) + chlorophyllide a2 + NADPH = NADP(+) + chlorophyllide a
Mass and charge balanced.
Compounds:
- H(+) (MNXM1; mnx:PROTON), H, charge 1, SMILES [H+]
- chlorophyllide a2 (MNXM726241; metacycM:DIVINYLCHLOROPHYLLIDE-A), C35H30MgN4O5, charge -2, SMILES C=CC1=C(C)C2=CC3=C(C=C)C(C)=C4C=C5[C@@H](C)[C@H](CCC(=O)[O-])C6=N5~[Mg]5(N43)N3C(=CC1=N2~5)C(C)=C1C(=O)[C-](C(=O)OC)C6=C13
- NADPH (MNXM738702; chebi:57783), C21H26N7O17P3, charge -4, SMILES NC(=O)C1=CN([C@@H]2O[C@H](COP(=O)([O-])OP(=O)([O-])OC[C@H]3O[C@@H](N4C=NC5=C4N=CN=C5N)[C@H](OP(=O)([O-])[O-])[C@@H]3O)[C@@H](O)[C@H]2O)C=CC1
- NADP(+) (MNXM5; chebi:58349), C21H25N7O17P3, charge -3, SMILES NC(=O)C1=CC=C[N+]([C@@H]2O[C@H](COP(=O)([O-])OP(=O)([O-])OC[C@H]3O[C@@H](N4C=NC5=C4N=CN=C5N)[C@H](OP(=O)([O-])[O-])[C@@H]3O)[C@@H](O)[C@H]2O)=C1
- chlorophyllide a (MNXM735407; metacycM:CHLOROPHYLLIDE-A), C35H32MgN4O5, charge -2, SMILES C=CC1=C2C=C3C(C)=C(CC)C4=N3~[Mg]35N2C(=C1C)C=C1[C@@H](C)[C@H](CCC(=O)[O-])C(=N1~3)C1=C2C(=C(C)C(=C4)N25)C(=O)[C-]1C(=O)OC

The same reaction in each source database:
- MetaCyc: chlorophyllide a + NADP+ <= chlorophyllide a2 + NADPH + H+

Names: 3,8-divinyl protochlorophyllide a 8-vinyl-reductase (NADPH)
EC numbers: 1.3.1.75 (3,8-divinyl protochlorophyllide a 8-vinyl-reductase (NADPH))
Source identifiers: MetaCyc RXN-5286
MetaNetX MNXR153412
